# SDM34
Organism: Homo sapiens
Source: CSPA celltype, cell type

Members (121):
1. ALCAM, ANGPT1, ANPEP, APMAP, ASAH1, ASPH, ATL1, ATRN, AXL, BCAM, BSG, C4A, CACNA2D1, CCT4, CD109, CD274, CD276, CD44, CD59, CD63, CDSN, CHST6, CLDND1, CNTNAP1, COL12A1, COL1A1, COL3A1, COL5A1, COL6A2, COLEC12, COLGALT1, CRTAP, CTSC, CTSD, DSG2, EGFR, ELOVL4, EMB, EMP1, EPHA2, ERAP2, ERO1B, F3, FAM234A, FAP, FKBP10, FSTL1, GFRA1, GOLM2, GPC1
2. GUSB, HP, HSP90B1, HSPA13, HYOU1, ICAM1, ICAM5, INTS12, ITGA3, ITGA5, ITGAV, ITGB1, LAMA5, LAMC1, LAMC2, LAMP1, LAMP2, LGALS3BP, LOX, LRP1, LTBR, LY9, MELTF, MICA, MME, MPZL1, MSLN, MST1R, NCAM1, NCEH1, NCSTN, NPTN, NT5E, P3H1, P3H4, P4HA1, P4HA2, PARM1, PCDH18, PIGS, PLOD1, PLOD2, PLOD3, PLTP, PLXNB2, PLXND1, PRNP, PTK7, PXDN, ROR2
3. RPN1, SCARB2, SCN2A, SEL1L, SERPINH1, SIL1, SLC29A1, SLC3A2, SLC44A2, STT3A, STT3B, SUMF1, TFPI, THBS1, THBS2, TM9SF3, TMED4, TMED9, TMEM87B, TSPAN3, TSPAN8